MNXR118227: reaction in the MetaNetX namespace

Reaction: dTDP-3-N-methylamino-4-oxo-2,3,6-trideoxy-alpha-D-glucose + S-adenosyl-L-methionine = dTDP-3-N,N-dimethylamino-2,3,6-trideoxy-4-keto-D-glucose + S-adenosyl-L-homocysteine
Mass and charge balanced.
Compounds:
- dTDP-3-N-methylamino-4-oxo-2,3,6-trideoxy-alpha-D-glucose (MNXM1100805; metacycM:CPD-14680), C17H26N3O13P2, charge -1, SMILES C[NH2+][C@@H]1C[C@@H](OP(=O)([O-])OP(=O)([O-])OC[C@H]2O[C@@H](N3C=C(C)C(=O)NC3=O)C[C@@H]2O)O[C@H](C)C1=O
- S-adenosyl-L-methionine (MNXM1363767; chebi:59789), C15H23N6O5S, charge 1, SMILES C[S+](CC[C@H]([NH3+])C(=O)[O-])C[C@H]1O[C@@H](N2C=NC3=C2N=CN=C3N)[C@H](O)[C@@H]1O
- dTDP-3-N,N-dimethylamino-2,3,6-trideoxy-4-keto-D-glucose (MNXM1100852; keggC:C21073), C18H29N3O13P2, charge 0, SMILES CC1=CN([C@H]2C[C@H](O)[C@@H](COP(=O)(O)OP(=O)(O)O[C@@H]3C[C@@H](N(C)C)C(=O)[C@@H](C)O3)O2)C(=O)NC1=O
- S-adenosyl-L-homocysteine (MNXM1102167; chebi:57856), C14H20N6O5S, charge 0, SMILES NC1=NC=NC2=C1N=CN2[C@@H]1O[C@H](CSCC[C@H]([NH3+])C(=O)[O-])[C@@H](O)[C@H]1O
EC numbers: 2.1.1

The same reaction in each source database:
- MetaCyc RXN-13658: S-adenosyl-L-methionine + dTDP-3-N-methylamino-4-oxo-2,3,6-trideoxy-alpha-D-glucose => S-adenosyl-L-homocysteine + dTDP-3-N,N-dimethylamino-4-oxo-2,3,6-trideoxy-alpha-D-glucose + H+
- ModelSEED rxn42670: S-Adenosyl-L-methionine + dTDP-3-N-methylamino-4-oxo-2,3,6-trideoxy-alpha-D-glucose = S-Adenosyl-homocysteine + H+ + dTDP-3-N,N-dimethylamino-4-oxo-2,3,6-trideoxy-alpha-D-glucose
